MNXR205211: reaction in the MetaNetX namespace

Reaction: GDP (MNXM1103285) + Type II B Antigen (MNXM1563858) = GDP-L-fucose (MNXM1364175) + N2 (MNXM51036)
Not balanced or not checked.
Compounds:
- GDP (MNXM1103285; chebi:58189), C10H12N5O11P2, charge -3, SMILES NC1=NC2=C(N=CN2[C@@H]2O[C@H](COP(=O)([O-])OP(=O)([O-])[O-])[C@@H](O)[C@H]2O)C(=O)N1
- Type II B Antigen (MNXM1563858; vmhM:M03094), C59H102N3O32*, charge 0, SMILES [*]C(=O)N[C@@H](CO[C@@H]1O[C@H](CO)[C@@H](O[C@@H]2O[C@H](CO)[C@H](O)[C@H](O[C@@H]3O[C@H](CO)[C@@H](O)[C@H](O[C@@H]4O[C@H](CO)[C@H](O)[C@H](O[C@H]5O[C@H](CO)[C@H](O)[C@H](O)[C@H]5NC(C)=O)[C@H]4O[C@@H]4O[C@@H](C)[C@@H](O)[C@@H](O)[C@@H]4O)[C@H]3NC(C)=O)[C@H]2O)[C@H](O)[C@H]1O)[C@H](O)/C=C/CCCCCCCCCCCCC
- GDP-L-fucose (MNXM1364175; chebi:17009), C16H25N5O15P2, charge 0, SMILES C[C@@H]1OC(OP(=O)(O)OP(=O)(O)OC[C@H]2O[C@@H](N3C=NC4=C3N=C(N)NC4=O)[C@H](O)[C@@H]2O)[C@@H](O)[C@H](O)[C@@H]1O
- N2 (MNXM51036; chebi:17997), N2, charge 0, SMILES N#N

The same reaction in each source database:
- VMH HMR_0880: GDP-L-fucose(2-) + nLc5Cer ((Gal)3 (Glc)1 (GlcNAc)1 (Cer)1) => GDP + Type II B Antigen
